Reaction: PMF [side 1] + Carboxymycobactin T (R=8 carbon, final carbon is carboxyl group) [side 2] = PMF [side 2] + Carboxymycobactin T (R=8 carbon, final carbon is carboxyl group) [side 1]
Mass and charge balanced. Transport between compartments.
Compounds:
- PMF (MNXM01; mnx:PMF), H, charge 1, SMILES [H+]
- Carboxymycobactin T (R=8 carbon, final carbon is carboxyl group) (MNXM8372; biggM:cmcbtt)

The same reaction in each source database:
- BiGG: H+ [cytosol] + Carboxymycobactin T (R=8 carbon, final carbon is carboxyl group) [periplasm] = H+ [periplasm] + Carboxymycobactin T (R=8 carbon, final carbon is carboxyl group) [cytosol]

Names: Carboxymycobactin secretion to periplasm

Source identifiers: BiGG CMCBTFtpp
MetaNetX MNXR155310
